Reaction: ATP + Coenzyme A + (3R)-3-Isopropenyl-6-oxoheptanoate <-> H2O + Diphosphate + AMP + (3R)-3-Isopropenyl-6-oxoheptanoyl-CoA (SABIO-RK)